Staphylococcus aureus N315 (BioModels MODEL2007150001): Biosynthesis of ansamycins
Organism: Staphylococcus aureus
1 reaction.
The model assigns no subsystems; reactions are grouped by the KEGG pathway of their KEGG reaction, so a group may be only a fragment of its pathway.

reaction | equation | compartment | EC | gene rule | PMID
rxn04447 | UDP-glucose + NAD+ ⇌ UDP-3-ketoglucose + NADH + H+ | cytosol | 1.1.1.- | - | -